Relations of Homo sapiens CNPY4 in Comparative Toxicogenomics Database, through Pathway Commons
This database curates links between chemicals and genes. Its gene-to-gene pairs are inferred by rule, often only because both genes are linked to the same chemical, so the cited papers may not show a direct effect.

CNPY4 has its expression controlled by INS [PMID 28628672]; TGFB1 [PMID 30165855].
CNPY4 is affected by 17beta-estradiol [PMID 30165855]; 2-methylcholine [PMID 21179406]; 3-isobutyl-1-methyl-7H-xanthine [PMID 28628672]; Lactic Acid [PMID 30851411]; N(alpha)-methyl-L-tryptophan [PMID 31054353]; acrylamide [PMID 32763439]; benzo[a]pyrene [PMID 19770486, 32234424]; bisphenol A [PMID 28628672]; carbamazepine [PMID 25979313]; cisplatin [PMID 27392435]; copper(II) sulfate [PMID 19549813]; cyclosporin A [PMID 25562108]; dexamethasone [PMID 28628672]; doxorubicin [PMID 29803840]; indometacin [PMID 28628672]; isobutanol [PMID 29432896]; sunitinib [PMID 31533062]; valproic acid [PMID 23179753, 25979313].